# TT16 regulon

Organism: Arabidopsis thaliana
Source: ATRM (Arabidopsis Transcriptional Regulatory Map)

Activated targets (1):
- BAN (AT1G61720), NAD(P)-binding Rossmann-fold superfamily protein: PMID 12368498

Regulator gene: AT5G23260, K-box region and MADS-box transcription factor family protein
